Pathway figure: Mechanisms of Action of Neuroglial Cells in Glutamate Signaling and Synaptic Plasticity
Paper: Applications and potential mechanisms of transcranial magnetic stimulation in autism spectrum disorders. Xingxing Liao, et al. J Transl Med. 2026;24(NA). PMC12924314, F3

Caption: The Mechanisms of Action of Neuroglial Cells in Glutamate Signaling and Synaptic Plasticity. (a) Astrocytes participate in the uptake and release of glutamate within the synaptic cleft. The glutamate uptake process reveals that two types of glutamate transporters, EAAT-1 and EAAT-2, located on the membrane of astrocytes, facilitate the uptake of glutamate from the synaptic cleft into the astrocytes. VGLUT1 and VGLUT2, expressed by astrocytes, regulate the transport of glutamate from the cytoplasm into vesicles. The activation of GPCRs leads to the generation of IP3. IP3 activates the endoplasmic reticulum, resulting in the release of Ca2+. The elevation of Ca2+ concentration is sensed by synaptotagmin 4, 7, or 11, which triggers the fusion of vesicles with the cell membrane and consequently leads to the release of glutamate within the vesicles to the extracellular space. (b) Microglia participate in glutamate signaling through the Xc- system. Activation of microglia results in the release of ROS and the subsequent activation of NF-κB via the MyD88 pathway. The activated NF-κB subsequently translocates into the nucleus, where it binds to specific binding sites in the promoter region of the Xc- gene, facilitating Xc- gene transcription, increasing the expression of Xc-, and influencing the transport of cystine and cysteine. (c) Glial cells influence synaptic plasticity by altering the degree of synaptic coverage around synapses and releasing neuroactive substances. EAAT: Excitatory Amino Acid Transporters; VGLUT: Vesicular Glutamate Transporter; IP3: Inositol 1,4,5-Trisphosphate; GPCR: G-Protein-Coupled Receptor; NMDRR: N-Methyl-D-Aspartate Receptor; ROS: Reactive Oxygen Species; TRL4: Toll-Like Receptor 4; Xc-: Cystine/Glutamate Antiporter; MyD88: Myeloid Differentiation Primary Response Gene 88; NF - κB: Nuclear Factor - kappa B
